Candidate Homo sapiens genes, from OCR of the figure and alias matching: CD28, CTLA4, APC

Caption: CTLA-4 can act intrinsically on the T cell that expresses it. Proposed intrinsic pathways may involve downstream inhibitory pathways or competitive inhibition of the positive pathway mediated by CD28. Alternatively, CTLA-4 may act via involvement of other cells, such as APCs, or processes outside of the T cell that expresses it. Extrinsic pathways include inhibitory cytokine release by immune cells. There are multiple theories on how CTLA-4 aids in extrinsic sequestration of the B7 ligand, thereby preventing its positive function. Data presented at the AACR Tumor Immunology: Multidisciplinary Science Driving Basic and Clinical Advances meeting in Miami last week. Recent data (unpublished) from Allison’s lab suggests that anti-CTLA4 antibodies may also deplete intratumoral T-regs by antibody dependant cellular cytotoxicity.
Paper: Ipilimumab in prostate cancer. Nishith Singh, et al. Expert Opin Biol Ther. 2013 Feb;13(2):303-313. PMC6628899, F1
Pathway figure: Ipilimumab in prostate cancer
